Organism: Arabidopsis thaliana
Source: PlantGSEA

Genes (467):
AAP1, AAP8, AAT1, ABCC10, ACX1, ADC2, ADH1, ADR1-L1, AKR4C8, ALDH7B4, AMT1;1, ANK, AOX1A, APG8H, APK2B, APL1, ARCK1, ARFA1D, ARL, ARO4, ASN1, AT1G01490, AT1G03400, AT1G08050, AT1G10140,
AT1G10340, AT1G14200, AT1G14450, AT1G15230, AT1G15400, AT1G15790, AT1G16260, AT1G16840, AT1G17860, AT1G17960, AT1G18020, AT1G19530, AT1G19960, AT1G21400, AT1G21520, AT1G21770, AT1G22750, AT1G23390, AT1G23440, AT1G23830, AT1G23850, AT1G26800, AT1G27290, AT1G32460, AT1G33110,
AT1G34580, AT1G34750, AT1G49500, AT1G49750, AT1G50740, AT1G51400, AT1G51620, AT1G51650, AT1G52220, AT1G52780, AT1G53560, AT1G55960, AT1G56220, AT1G56460, AT1G56660, AT1G60680, AT1G61660, AT1G62020, AT1G62420, AT1G65490, AT1G66920, AT1G67480, AT1G68440, AT1G69890, AT1G72070,
AT1G73650, AT1G76070, AT1G76360, AT1G76520, AT1G76530, AT1G76590, AT1G76600, AT1G79390, AT1G80580, AT2G04690, AT2G04795, AT2G07180, AT2G18193, AT2G20670, AT2G23090, AT2G23200, AT2G25450, AT2G26440, AT2G26690, AT2G27310, AT2G30550, AT2G32150, AT2G33830, AT2G35470, AT2G36300,
AT2G36330, AT2G36835, AT2G37750, AT2G38480, AT2G39210, AT2G39270, AT2G39520, AT2G39725, AT2G40600, AT2G41090, AT2G41250, AT2G41380, AT2G42350, AT2G42360, AT2G44370, AT2G44380, AT2G45220, AT2G46150, AT2G46220, AT3G02770, AT3G03990, AT3G04000, AT3G07720, AT3G10300, AT3G10310,
AT3G10815, AT3G10860, AT3G11230, AT3G12545, AT3G13062, AT3G14280, AT3G15460, AT3G15630, AT3G15980, AT3G16990, AT3G21710, AT3G22210, AT3G23570, AT3G26510, AT3G28480, AT3G28510, AT3G28540, AT3G28570, AT3G29034, AT3G29240, AT3G30390, AT3G44100, AT3G44190, AT3G45620, AT3G46280,
AT3G47070, AT3G47160, AT3G48080, AT3G48140, AT3G48180, AT3G51000, AT3G51130, AT3G51750, AT3G51980, AT3G52060, AT3G52105, AT3G52480, AT3G53990, AT3G55700, AT3G57010, AT3G57020, AT3G57160, AT3G57700, AT3G59500, AT3G59570, AT3G62650, AT4G05490, AT4G10500, AT4G11800, AT4G11900,
AT4G13040, AT4G13180, AT4G14420, AT4G15610, AT4G17900, AT4G19860, AT4G21580, AT4G21920, AT4G22530, AT4G23470, AT4G23620, AT4G25170, AT4G27290, AT4G28030, AT4G28290, AT4G31860, AT4G32670, AT4G34630, AT4G34920, AT4G35750, AT4G36090, AT4G37220, AT4G38540, AT4G38550, AT4G39670,
AT4G39780, AT5G01210, AT5G01350, AT5G03350, AT5G03610, AT5G05320, AT5G07770, AT5G14120, AT5G17380, AT5G18310, AT5G19120, AT5G19440, AT5G25280, AT5G25770, AT5G25940, AT5G27760, AT5G36930, AT5G37740, AT5G38240, AT5G38980, AT5G39090, AT5G40670, AT5G42050, AT5G42250, AT5G42440,
AT5G43260, AT5G45500, AT5G45510, AT5G47130, AT5G48540, AT5G48657, AT5G54090, AT5G54170, AT5G54860, AT5G55970, AT5G56100, AT5G60400, AT5G61590, AT5G61820, AT5G62770, AT5G64090, ATG8B, ATG8F, ATG8H, ATX1, BCA6, BCE2, BGAL4, BGLU11, BI1,
BIP3, BLH1, BLH3, bZIP1, BZIP60, C4H, CAD1, CCP2, CEF, CEJ1, CHX17, CK1, CLA1, CNGC12, CP12-2, CP12-3, CPISCA, CRK18, CSD1, CSY2, CXE12, CYP711A1, CYP71B6, CYP72A14, CYP72A7,
CYP76C2, CYP79B3, CYP81D11, CYP83B1, DER1, DHNAT1, DIM1B, DIN10, DIN2, DIN4, DJ1A, DJ1B, DMR6, ECS1, EDS1, EMB1030, ENGase85A, EP3, ERF1, FAD2, FDH, FRA8, FRUCT5, FXG1, GAD,
GDH1, GDH2, GLP5, GLY3, GLYI4, GPX5, GR1, GRX480, GRXC1, GRXC2, GRXS13, GSR2, GSTF2, GSTF8, GSTU19, GSTU27, GSTU7, GT72B1, HA3, HAE, HESO1, HR4, Hrd1B, HSPRO2, IAA28,
IBR10, IKU1, IQD28, IVD, J11, J8, KCS12, LHT7, LTI30, MAP2A, MEE14, MEK1, MGL, MKK9, MLO12, MSS1, MT2A, MT2B, MYB6, NAC019, NAC046, NAC047, NAC062, NAC102, NAC3,
NAP, NdhS, NHL3, NIMIN-2, NIMIN1, NIT1, NPR1, NPR3, NQR, NRAMP1, NSP5, OS9, PDF1.4, PDIL1-3, PDIL2-2, PDIL2-3, PEN3, PERK15, petB, petD, PFK3, PGDH, PGIP1, PHT4;1, PI4K GAMMA 4,
PIRL2, PKT3, PLP3a, PMAT1, PMEPCRA, PMT5, PMT6, PMZ, PnsB2, PPDK, PRA1.G2, PSK4, PSY1, PTR3, PUX2, PYL7, RAP, RAP2.2, Rap2.6L, RAV1, RAV2, RBL4, RING1B, RK2, RLK,
RMA1, rps2, rps4, RPT2, SAD2, SAG20, SAR1B, SARA1A, scpl39, SDH7, SEC22, SEN1, SERK4, SERK5, SHP1, SIB1, SIP3, SOT12, SOUL-1, SRG1, STP14, STP4, SUMO3, SVB, SVL2,
TAT7, TDT, TET8, TH8, THA2, TI1, TIP, TIR, TNO1, TPL, TRE1, TRX2, TRX3, TRX5, TSB2, TSBtype2, UBC32, UGT73B4, UGT74F2, UGT76B1, UGT87A2, UNE5, UPB1, UPI, VP2,
WNK4, WR3, WRKY18, WRKY25, WRKY38, WRKY45, WRKY51, WRKY54, WRKY60, WRKY62, WRKY66, WRKY75, YLS5, YSL3, YSL7, ZF2, ZIP5

Induced expressed genes upon SA treatment. (TableS 1 PubmedID:17496105)

Gene set: KRINKE_UPON-SA-TREATMENT_UP
Salicylic acid (SA) has a central role in defense against pathogen attack. In addition, its role in such diverse processes as germination, flowering, senescence, and thermotolerance acquisition has been documented. However, little is known about the early signaling events triggered by SA. Using Arabidopsis (Arabidopsis thaliana) suspension cells as a model, it was possible to show by in vivo metabolic phospholipid labeling with 33Pi that SA addition induced a rapid and early (in few minutes) decrease in a pool of phosphatidylinositol (PI). This decrease paralleled an increase in PI 4-phosphate and PI 4,5-bisphosphate. These changes could be inhibited by two different inhibitors of type III PI 4-kinases, phenylarsine oxide and 30 ¦ÌM wortmannin; no inhibitory effect was seen with 1 ¦ÌM wortmannin, a concentration inhibiting PI 3-kinases but not PI 4-kinases. We therefore undertook a study of the effects of wortmannin on SA-responsive transcriptomes. Using the Complete Arabidopsis Transcriptome MicroArray chip, we could identify 774 genes differentially expressed upon SA treatment. Strikingly, among these genes, the response to SA of 112 of them was inhibited by 30 ¦ÌM wortmannin, but not by 1 ¦ÌM wortmannin
Authors: Liming Lai and Xijin Ge
Collection: Literature
